St6gal1 (MGI:MGI:108470)
GO-CAM causal activity model. Organism: Mus musculus.

Annotated activities:
- St6gal1 has beta-galactoside alpha-2,6-sialyltransferase activity [mutant phenotype: PMID 12068010]
- St6gal1 acts causally upstream of or within glycoprotein biosynthetic process [mutant phenotype: PMID 12068010]
- St6gal1 has sialyltransferase activity [direct assay: PMID 12966079]